Genome-scale metabolic model of Staphylococcus epidermidis ATCC 12228 (BioModels MODEL2012220002): sep01110 (part 1 of 2)
Organism: Staphylococcus epidermidis ATCC 12228
274 reactions and 252 genes.

1. 2-dehydro-D-gluconate reductase (NADH) (2DGLCNRx)
   H+ + NADH + 2-Dehydro-D-gluconate → D-Gluconate + NAD+  (cytosol)
   Genes: NP_764177.1 or NP_765101.1

2. Gluconokinase (GNK), EC 2.7.1.12
   ATP + D-Gluconate → 6-Phospho-D-gluconate + ADP + H+  (cytosol)
   Genes: NP_765600.1

3. Phosphogluconate dehydrogenase (GND), EC 1.1.1.351, 1.1.1.44
   6-Phospho-D-gluconate + NADP+ → CO2 + NADPH + D-Ribulose 5-phosphate  (cytosol)
   Genes: NP_764747.1

4. 3,4-Dihydroxy-2-butanone-4-phosphate synthase (DB4PS), EC 4.1.99.12
   D-Ribulose 5-phosphate → 3,4-dihydroxy-2-butanone 4-phosphate + Formate + H+  (cytosol)
   Genes: NP_764994.1

5. Riboflavin synthase (RBFSa), EC 2.5.1.78, 2.5.1.9
   4-(1-D-Ribitylamino)-5-aminouracil + 3,4-dihydroxy-2-butanone 4-phosphate → 6,7-Dimethyl-8-(1-D-ribityl)lumazine + 2 H2O + Phosphate  (cytosol)
   Genes: NP_764995.1

6. Riboflavin synthase (RBFSb), EC 2.5.1.9
   2 6,7-Dimethyl-8-(1-D-ribityl)lumazine → 4-(1-D-Ribitylamino)-5-aminouracil + Riboflavin  (cytosol)
   Genes: NP_764993.1

7. Riboflavin kinase (RBFK), EC 2.7.1.26
   ATP + Riboflavin → ADP + FMN + H+  (cytosol)
   Genes: NP_764504.1

8. FMN adenylyltransferase (FMNAT), EC 2.7.7.2
   ATP + FMN + H+ → FAD + Diphosphate  (cytosol)
   Genes: NP_764504.1

9. Ribulose 5-phosphate 3-epimerase (RPE), EC 5.1.3.1
   D-Ribulose 5-phosphate ⇌ D-Xylulose 5-phosphate  (cytosol)
   Genes: NP_764452.1

10. Transketolase (TKT1), EC 2.2.1.1
   Alpha-D-Ribose 5-phosphate + D-Xylulose 5-phosphate ⇌ Glyceraldehyde 3-phosphate + Sedoheptulose 7-phosphate  (cytosol)
   Genes: NP_764580.1

11. Fructose-bisphosphate aldolase (FBA), EC 4.1.2.13
   D-Fructose 1,6-bisphosphate ⇌ Dihydroxyacetone phosphate + Glyceraldehyde 3-phosphate  (cytosol)
   Genes: NP_765278.1 or NP_765711.1

12. Triose-phosphate isomerase (TPI), EC 5.3.1.1
   Dihydroxyacetone phosphate ⇌ Glyceraldehyde 3-phosphate  (cytosol)
   Genes: NP_764114.1

13. Glyceraldehyde-3-phosphate dehydrogenase (GAPD), EC 1.2.1.12, 1.2.1.59
   Glyceraldehyde 3-phosphate + NAD+ + Phosphate ⇌ 3-Phospho-D-glyceroyl phosphate + H+ + NADH  (cytosol)
   Genes: NP_764112.1 or NP_764916.1

14. Phosphoglycerate kinase (PGK), EC 2.7.2.3
   3-Phospho-D-glycerate + ATP ⇌ 3-Phospho-D-glyceroyl phosphate + ADP  (cytosol)
   Genes: NP_764113.1

15. Transaldolase (TALA), EC 2.2.1.2
   Glyceraldehyde 3-phosphate + Sedoheptulose 7-phosphate ⇌ D-Erythrose 4-phosphate + D-Fructose 6-phosphate  (cytosol)
   Genes: NP_765004.1

16. 3-deoxy-D-arabino-heptulosonate 7-phosphate synthetase (DDPA), EC 2.5.1.54
   D-Erythrose 4-phosphate + H2O + Phosphoenolpyruvate → 2-Dehydro-3-deoxy-D-arabino-heptonate 7-phosphate + Phosphate  (cytosol)
   Genes: NP_764965.1

17. 3-dehydroquinate synthase (DHQS), EC 4.2.3.4
   2-Dehydro-3-deoxy-D-arabino-heptonate 7-phosphate → 3-Dehydroquinate + Phosphate  (cytosol)
   Genes: NP_764709.1

18. 3-dehydroquinate dehydratase, irreversible (DHQTi), EC 4.2.1.10
   3-Dehydroquinate → 3-Dehydroshikimate + H2O  (cytosol)
   Genes: NP_764147.1

19. Transketolase (TKT2), EC 2.2.1.1
   D-Erythrose 4-phosphate + D-Xylulose 5-phosphate ⇌ D-Fructose 6-phosphate + Glyceraldehyde 3-phosphate  (cytosol)
   Genes: NP_764580.1

20. Mannose-6-phosphate isomerase (MAN6PI), EC 5.3.1.8
   D-Mannose 6-phosphate ⇌ D-Fructose 6-phosphate  (cytosol)
   Genes: NP_765298.1 or NP_765784.1

21. Glucose-6-phosphate isomerase (PGI), EC 5.3.1.9
   D-Glucose 6-phosphate ⇌ D-Fructose 6-phosphate  (cytosol)
   Genes: NP_764213.1

22. Ribose-5-phosphate isomerase (RPI), EC 5.3.1.6
   Alpha-D-Ribose 5-phosphate ⇌ D-Ribulose 5-phosphate  (cytosol)
   Genes: NP_765466.1

23. 2-dehydro-D-gluconate reductase (NADPH) (2DGLCNRy), EC 1.1.1.215
   H+ + NADPH + 2-Dehydro-D-gluconate → D-Gluconate + NADP+  (cytosol)
   Genes: NP_764177.1 or NP_765101.1

24. 3-oxoacyl-[acyl-carrier-protein] reductase (n-C10:0) (3OAR100), EC 1.1.1.100, 2.3.1.-, 2.3.1.85, 2.3.1.86
   3-Oxodecanoyl-[acyl-carrier protein] + H+ + NADPH ⇌ (R)-3-Hydroxydecanoyl-[acyl-carrier protein] + NADP+  (cytosol)
   Genes: NP_763715.1 or NP_763879.1 or NP_764512.1

25. 3-oxoacyl-[acyl-carrier-protein] reductase (n-C12:0) (3OAR120), EC 1.1.1.100, 2.3.1.-, 2.3.1.85, 2.3.1.86
   3-Oxododecanoyl-[acyl-carrier protein] + NADPH ⇌ (R)-3-Hydroxydodecanoyl-[acyl-carrier protein] + NADP+  (cytosol)
   Genes: NP_763715.1 or NP_763879.1 or NP_764512.1

26. 3-oxoacyl-[acyl-carrier-protein] reductase (n-C16:1) (3OAR161), EC 1.1.1.100
   3-oxo-cis-palm-9-eoyl-[acyl-carrier protein] + H+ + NADPH → (R)-3-hydroxy-cis-palm-9-eoyl-[acyl-carrier protein] + NADP+  (cytosol)
   Genes: NP_763715.1 or NP_763879.1 or NP_764512.1

27. 3-oxoacyl-[acyl-carrier-protein] reductase (n-C18:1) (3OAR181), EC 1.1.1.100
   3-oxo-cis-vacc-11-enoyl-[acyl-carrier protein] + H+ + NADPH → (R)-3-hydroxy-cis-vacc-11-enoyl-[acyl-carrier protein] + NADP+  (cytosol)
   Genes: NP_763715.1 or NP_763879.1 or NP_764512.1

28. 3-oxoacyl-[acyl-carrier-protein] reductase (n-C4:0) (3OAR40), EC 1.1.1.100
   Acetoacetyl-ACP + 580 H+ + NADPH ⇌ (3R)-3-Hydroxyacyl-[acyl-carrier protein] + NADP+  (cytosol)
   Genes: NP_763715.1 or NP_763879.1 or NP_764512.1

29. 3-oxoacyl-[acyl-carrier-protein] reductase (n-C6:0) (3OAR60), EC 1.1.1.100, 2.3.1.-, 2.3.1.85, 2.3.1.86
   3-Oxohexanoyl-[acyl-carrier protein] + 582 H+ + NADPH ⇌ (R)-3-Hydroxyhexanoyl-[acyl-carrier protein] + NADP+  (cytosol)
   Genes: NP_763715.1 or NP_763879.1 or NP_764512.1

30. 3-oxoacyl-[acyl-carrier-protein] reductase (n-C8:0) (3OAR80), EC 1.1.1.100, 2.3.1.-, 2.3.1.85, 2.3.1.86
   3-Oxooctanoyl-[acyl-carrier protein] + H+ + NADPH ⇌ (R)-3-Hydroxyoctanoyl-[acyl-carrier protein] + NADP+  (cytosol)
   Genes: NP_763715.1 or NP_763879.1 or NP_764512.1

31. Adenylate kinase (ADK1), EC 2.7.4.3
   AMP + ATP ⇌ 2 ADP  (cytosol)
   Genes: NP_765357.1

32. Adenylate kinase (d form) (ADKd)
   DAMP + DATP ⇌ 2 DADP  (cytosol)
   Genes: NP_765357.1

33. Adenylsuccinate lyase (ADSL1r), EC 4.3.2.2
   N6-(1,2-Dicarboxyethyl)-AMP ⇌ AMP + Fumarate  (cytosol)
   Genes: NP_765148.1

34. Adenylosuccinate lyase (ADSL2r), EC 4.3.2.2
   (S)-2-[5-Amino-1-(5-phospho-D-ribosyl)imidazole-4-carboxamido]succinate ⇌ 5-Amino-1-(5-Phospho-D-ribosyl)imidazole-4-carboxamide + Fumarate  (cytosol)
   Genes: NP_765148.1

35. Phosphoribosylaminoimidazolecarboxamide formyltransferase (AICART), EC 2.1.2.3
   10-Formyltetrahydrofolate + 5-Amino-1-(5-Phospho-D-ribosyl)imidazole-4-carboxamide ⇌ 5-Formamido-1-(5-phospho-D-ribosyl)imidazole-4-carboxamide + 5,6,7,8-Tetrahydrofolate  (cytosol)
   Genes: NP_764326.1

36. IMP cyclohydrolase (IMPC), EC 2.1.2.3, 3.5.4.10
   H2O + IMP ⇌ 5-Formamido-1-(5-phospho-D-ribosyl)imidazole-4-carboxamide  (cytosol)
   Genes: NP_764326.1

37. Phosphoribosylglycinamide formyltransferase (GARFT), EC 2.1.2.2
   10-Formyltetrahydrofolate + N1-(5-Phospho-D-ribosyl)glycinamide ⇌ N2-Formyl-N1-(5-phospho-D-ribosyl)glycinamide + H+ + 5,6,7,8-Tetrahydrofolate  (cytosol)
   Genes: NP_764325.1

38. Phosphoribosylformylglycinamidine synthase (PRFGS), EC 6.3.5.3
   ATP + N2-Formyl-N1-(5-phospho-D-ribosyl)glycinamide + L-Glutamine + H2O → ADP + 2-(Formamido)-N1-(5-phospho-D-ribosyl)acetamidine + L-Glutamate + H+ + Phosphate  (cytosol)
   Genes: NP_764320.1 and NP_764321.1 and NP_764322.1

39. Phosphoribosylaminoimidazole synthase (PRAIS), EC 6.3.3.1
   ATP + 2-(Formamido)-N1-(5-phospho-D-ribosyl)acetamidine → ADP + 5-amino-1-(5-phospho-D-ribosyl)imidazole + H+ + Phosphate  (cytosol)
   Genes: NP_764324.1

40. Phosphoribosylaminoimidazole carboxylase (AIRC2), EC 6.3.4.18
   5-amino-1-(5-phospho-D-ribosyl)imidazole + ATP + Bicarbonate → 5-phosphoribosyl-5-carboxyaminoimidazole + ADP + Phosphate + 2 H+  (cytosol)
   Genes: NP_763927.1 or NP_764318.1

41. Phosphoribosylaminoimidazole carboxylase (mutase rxn) (AIRC3), EC 5.4.99.18
   5-phosphoribosyl-5-carboxyaminoimidazole → 5-amino-1-(5-phospho-D-ribosyl)imidazole-4-carboxylate  (cytosol)
   Genes: NP_763927.1 or NP_764317.1

42. Phosphoribosylaminoimidazolesuccinocarboxamide synthase (PRASCSi), EC 6.3.2.6
   5-amino-1-(5-phospho-D-ribosyl)imidazole-4-carboxylate + L-Aspartate + ATP → (S)-2-[5-Amino-1-(5-phospho-D-ribosyl)imidazole-4-carboxamido]succinate + ADP + H+ + Phosphate  (cytosol)
   Genes: NP_764319.1

43. N-acetylglutamate synthase (ACGS), EC 2.3.1.1
   Acetyl-CoA + L-Glutamate → N-Acetyl-L-glutamate + CoA + H+  (cytosol)
   Genes: NP_764766.1

44. Acetylglutamate kinase (ACGK), EC 2.7.2.8
   N-Acetyl-L-glutamate + ATP → N-Acetyl-L-glutamyl 5-phosphate + ADP  (cytosol)
   Genes: NP_764765.1

45. N-acetyl-g-glutamyl-phosphate reductase (AGPR), EC 1.2.1.38
   N-Acetyl-L-glutamyl 5-phosphate + H+ + NADPH → N-Acetyl-L-glutamate 5-semialdehyde + NADP+ + Phosphate  (cytosol)
   Genes: NP_764767.1

46. Acetylornithine transaminase (ACOTA), EC 2.6.1.11
   N-Acetyl-L-glutamate 5-semialdehyde + L-Glutamate → N2-Acetyl-L-ornithine + 2-Oxoglutarate  (cytosol)
   Genes: NP_764764.1

47. Ornithine transacetylase (ORNTAC), EC 2.3.1.35
   N2-Acetyl-L-ornithine + L-Glutamate → N-Acetyl-L-glutamate + Ornithine  (cytosol)
   Genes: NP_763868.1 or NP_764766.1

48. Ornithine carbamoyltransferase (OCBT), EC 2.1.3.3
   Carbamoyl phosphate + Ornithine ⇌ L-Citrulline + H+ + Phosphate  (cytosol)
   Genes: NP_763658.1 or NP_763784.1 or NP_765771.1

49. Argininosuccinate synthase (ARGSS), EC 6.3.4.5
   L-Aspartate + ATP + L-Citrulline → AMP + N(omega)-(L-Arginino)succinate + H+ + Diphosphate  (cytosol)
   Genes: NP_764212.1

50. Argininosuccinate lyase (ARGSL), EC 4.3.2.1
   N(omega)-(L-Arginino)succinate → L-Arginine + Fumarate  (cytosol)
   Genes: NP_764211.1

51. Arginine deiminase (ARGDr), EC 3.5.3.6
   L-Arginine + H2O → L-Citrulline + Ammonium  (cytosol)
   Genes: NP_765772.1

52. Arginine deiminase (ARGDI), EC 3.5.3.6
   L-Arginine + H2O → L-Citrulline + Ammonium  (cytosol)
   Genes: NP_763661.1

53. Fumarase (FUM), EC 4.2.1.2
   Fumarate + H2O ⇌ L-Malate  (cytosol)
   Genes: NP_765087.1

54. Malate dehydrogenase (menaquinone 8 as acceptor) (MDH3)
   L-Malate + Menaquinone 8 → Menaquinol 8 + Oxaloacetate  (cytosol)
   Genes: NP_765713.1

55. Citrate synthase (CS), EC 2.3.3.1, 2.3.3.16, 2.3.3.3
   Acetyl-CoA + H2O + Oxaloacetate → Citrate + CoA + H+  (cytosol)
   Genes: NP_764926.1

56. Aconitate hydratase (ACONT), EC 4.2.1.3
   Citrate ⇌ Isocitrate  (cytosol)
   Genes: NP_764587.1

57. Isocitrate dehydrogenase (NADP) (ICDHyr), EC 1.1.1.42
   Isocitrate + NADP+ ⇌ 2-Oxoglutarate + CO2 + NADPH  (cytosol)
   Genes: NP_764925.1

58. Oxoglutarate dehydrogenase (lipoamide) (AKGDa), EC 1.2.4.2
   2-Oxoglutarate + H+ + Lipoamide ⇌ CO2 + S Succinyldihydrolipoamide  (cytosol)
   Genes: NP_764652.1

59. Oxoglutarate dehydrogenase (dihydrolipoamide S-succinyltransferase) (AKGDb), EC 2.3.1.61
   CoA + S Succinyldihydrolipoamide → Succinyl-CoA + Dihydrolipoamide  (cytosol)
   Genes: NP_764651.1

60. Pyruvate dehydrogenase (dihydrolipoamide dehydrogenase) reversible (PDHcr), EC 1.8.1.-, 1.8.1.4
   NAD+ + Dihydrolipoamide → H+ + NADH + Lipoamide  (cytosol)
   Genes: NP_764349.1 or NP_764754.1

61. Succinyl-CoA synthetase (ADP-forming) (SUCOAS), EC 6.2.1.5
   ATP + CoA + Succinate ⇌ ADP + Phosphate + Succinyl-CoA  (cytosol)
   Genes: NP_764478.1 and NP_764479.1

62. Tetrahydrodipicolinate succinylase (THDPS), EC 2.3.1.117
   H2O + Succinyl-CoA + 2,3,4,5-Tetrahydrodipicolinate → CoA + N-Succinyl-2-L-amino-6-oxoheptanedioate  (cytosol)
   Genes: NP_764632.1

63. Glutamate synthase  NADH2 (GLUSx), EC 1.4.1.14
   2-Oxoglutarate + L-Glutamine + H+ + NADH → 2 L-Glutamate + NAD+  (cytosol)
   Genes: (NP_765583.1 and NP_765866.1) or (NP_765866.1 and NP_765867.1)

64. Histidinol-phosphate transaminase (HSTPT), EC 2.6.1.9
   L-Glutamate + 3-(Imidazol-4-yl)-2-oxopropyl phosphate → 2-Oxoglutarate + L-Histidinol phosphate  (cytosol)
   Genes: NP_764059.1

65. Isoleucine transaminase (ILETA), EC 2.6.1.42
   2-Oxoglutarate + L-Isoleucine ⇌ (S)-3-Methyl-2-oxopentanoate + L-Glutamate  (cytosol)
   Genes: NP_763873.1

66. 2-oxoisovalerate dehydrogenase (acylating; 3-methyl-2-oxopentanoate) (OIVD3), EC 1.2.1.-, 1.2.1.25
   (S)-3-Methyl-2-oxopentanoate + CoA + NAD+ → CO2 + NADH + 2-Methylbutanoyl-CoA  (cytosol)
   Genes: NP_763808.1 or (NP_764751.1 and NP_764752.1 and NP_764753.1)

67. Leucine transaminase (LEUTA), EC 2.6.1.42, 2.6.1.6, 2.6.1.67
   2-Oxoglutarate + L-Leucine ⇌ 4-Methyl-2-oxopentanoate + L-Glutamate  (cytosol)
   Genes: NP_763873.1

68. 2-oxoisovalerate dehydrogenase (acylating; 4-methyl-2-oxopentaoate) (OIVD1r), EC 1.2.1.-, 1.2.1.25
   4-Methyl-2-oxopentanoate + CoA + NAD+ → CO2 + NADH + Isovaleryl-CoA  (cytosol)
   Genes: NP_763808.1 or (NP_764751.1 and NP_764752.1 and NP_764753.1)

69. Phenylalanine transaminase (PHETA1), EC 2.6.1.1, 2.6.1.5, 2.6.1.57, 2.6.1.9, 2.6.1.42, 2.6.1.58
   2-Oxoglutarate + L-Phenylalanine ⇌ L-Glutamate + Phenylpyruvate  (cytosol)
   Genes: NP_764059.1

70. Tyrosine transaminase (TYRTA), EC 2.6.1.1, 2.6.1.5, 2.6.1.57, 2.6.1.9
   2-Oxoglutarate + L-Tyrosine ⇌ 3-(4-Hydroxyphenyl)pyruvate + L-Glutamate  (cytosol)
   Genes: NP_764059.1

71. Valine transaminase (VALTA), EC 2.6.1.42, 2.6.1.6
   3-Methyl-2-oxobutanoate + L-Glutamate → 2-Oxoglutarate + L-Valine  (cytosol)
   Genes: NP_763873.1

72. 2-oxoglutarate synthase (rev) (OOR3r), EC 1.2.7.3
   2-Oxoglutarate + CoA + Oxidized ferredoxin → H+ + CO2 + Succinyl-CoA + Reduced ferredoxin  (cytosol)
   Genes: NP_764522.1 and NP_764523.1

73. Ornithine transaminase (ORNTA), EC 2.6.1.13
   2-Oxoglutarate + Ornithine → L-Glutamate + L-Glutamate 5-semialdehyde  (cytosol)
   Genes: NP_764208.1

74. 2-succinyl-5-enolpyruvyl-6-hydroxy-3-cyclohexene-1-carboxylate synthase (SEPHCHCS), EC 2.2.1.9
   2-Oxoglutarate + H+ + Isochorismate → 2-succinyl-5-enolpyruvyl-6-hydroxy-3-cyclohexene-1-carboxylate + CO2  (cytosol)
   Genes: NP_764299.1

75. 2-succinyl-6-hydroxy-2,4-cyclohexadiene 1-carboxylate synthase (SHCHCS3), EC 4.2.99.20
   2-succinyl-5-enolpyruvyl-6-hydroxy-3-cyclohexene-1-carboxylate → 2-Succinyl-6-hydroxy-2,4-cyclohexadiene-1-carboxylate + Pyruvate  (cytosol)
   Genes: NP_764300.1

76. O-succinylbenzoate-CoA synthase (SUCBZS), EC 4.2.1.113, 4.2.1.-
   2-Succinyl-6-hydroxy-2,4-cyclohexadiene-1-carboxylate → H2O + O-Succinylbenzoate  (cytosol)
   Genes: NP_765018.1

77. O-succinylbenzoate-CoA ligase (SUCBZL), EC 6.2.1.26
   ATP + CoA + O-Succinylbenzoate → AMP + Diphosphate + O-Succinylbenzoyl-CoA  (cytosol)
   Genes: NP_765019.1

78. Naphthoate synthase (NPHS), EC 4.1.3.36
   O-Succinylbenzoyl-CoA → CoA + 1,4-Dihydroxy-2-naphthoate  (cytosol)
   Genes: NP_764301.1

79. 1,4-dihydroxy-2-naphthoate octaprenyltransferase (DHNAOT)
   1,4-Dihydroxy-2-naphthoate + All-trans-Octaprenyl diphosphate → 2-Demethylmenaquinone 8 + CO2 + 2 H+ + Diphosphate  (cytosol)
   Genes: NP_764296.1

80. Glycerol-3-phosphate dehydrogenase (demethylmenaquinone-8) (G3PD7), EC 1.1.99.5
   2-Demethylmenaquinone 8 + Glycerol 3-phosphate → 2-Demethylmenaquinol 8 + Dihydroxyacetone phosphate  (cytosol)
   Genes: NP_764534.1

81. 2-aceto-2-hydroxybutanoate synthase (ACHBS), EC 2.2.1.6
   2-Oxobutanoate + H+ + Pyruvate → (S)-2-Aceto-2-hydroxybutanoate + CO2  (cytosol)
   Genes: (NP_765210.1 and NP_765211.1) or (NP_765211.1 and NP_765699.1)

82. Ketol-acid reductoisomerase (2-Acetolactate) (KARA2), EC 1.1.1.86
   (S)-2-Aceto-2-hydroxybutanoate + H+ + NADPH → (R)-2,3-Dihydroxy-3-methylpentanoate + NADP+  (cytosol)
   Genes: NP_765212.1

83. Dihydroxy-acid dehydratase (2,3-dihydroxy-3-methylpentanoate) (DHAD2), EC 4.2.1.9
   (R)-2,3-Dihydroxy-3-methylpentanoate → (S)-3-Methyl-2-oxopentanoate + H2O  (cytosol)
   Genes: NP_765209.1

84. Acetolactate synthase (ACLS), EC 2.2.1.6
   H+ + 2 Pyruvate → (S)-2-Acetolactate + CO2  (cytosol)
   Genes: (NP_765210.1 and NP_765211.1) or (NP_765211.1 and NP_765699.1)

85. Acetolactate decarboxylase (ACLDC), EC 4.1.1.5
   (S)-2-Acetolactate + H+ → CO2 + R Acetoin  (cytosol)
   Genes: NP_765698.1

86. Acetoin dehydrogenase (ACTD), EC 1.1.1.303
   NAD+ + R Acetoin → H+ + NADH + Diacetyl  (cytosol)
   Genes: NP_763752.1

87. Acetoin dehydrogenase (ACTD2)
   CoA + NAD+ + R Acetoin → Acetaldehyde + Acetyl-CoA + H+ + NADH  (cytosol)
   Genes: NP_763809.1 and NP_763810.1 and NP_763811.1 and NP_763920.1

88. Acetaldehyde dehydrogenase (acetylating) (ACALD), EC 1.2.1.10
   Acetaldehyde + CoA + NAD+ ⇌ Acetyl-CoA + H+ + NADH  (cytosol)
   Genes: NP_764061.1

89. Acetyl-CoA C-acetyltransferase (ACACT1r), EC 2.3.1.9
   2 Acetyl-CoA ⇌ Acetoacetyl-CoA + CoA  (cytosol)
   Genes: NP_763901.1 or NP_765939.1

90. HMGCOASi, EC 2.3.3.10
   Acetoacetyl-CoA + Acetyl-CoA + H2O → CoA + H+ + Hydroxymethylglutaryl CoA  (cytosol)
   Genes: NP_765665.1

91. HMGCOARi, EC 1.1.1.34
   2 H+ + 2 NADPH + Hydroxymethylglutaryl CoA → CoA + 2 NADP+ + R Mevalonate  (cytosol)
   Genes: NP_765664.1

92. Acetyl-CoA C-acyltransferase (butanoyl-CoA) (r) (ACACT2r), EC 2.3.1.16, 2.3.1.9
   Acetyl-CoA + Butanoyl-CoA ⇌ 3-Oxohexanoyl-CoA + CoA  (cytosol)
   Genes: NP_763901.1 or NP_765939.1

93. Acetyl-CoA C-acyltransferase (hexanoyl-CoA) (r) (ACACT3r), EC 2.3.1.9
   Acetyl-CoA + Hexanoyl-CoA (n-C6:0CoA) ⇌ 3-Oxooctanoyl-CoA + CoA  (cytosol)
   Genes: NP_763901.1

94. Acetyl-CoA C-acyltransferase (octanoyl-CoA) (r) (ACACT4r), EC 2.3.1.16, 2.3.1.9
   Acetyl-CoA + Octanoyl-CoA (n-C8:0CoA) ⇌ 3-Oxodecanoyl-CoA + CoA  (cytosol)
   Genes: NP_763901.1

95. Acetyl-CoA C-acyltransferase (decanoyl-CoA) (r) (ACACT5r), EC 2.3.1.9
   Acetyl-CoA + Decanoyl-CoA (n-C10:0CoA) ⇌ 3-Oxododecanoyl-CoA + CoA  (cytosol)
   Genes: NP_763901.1

96. Acetyl-CoA C-acyltransferase (dodecanoyl-CoA) (r) (ACACT6r), EC 2.3.1.16, 2.3.1.9
   Acetyl-CoA + Dodecanoyl-CoA (n-C12:0CoA) ⇌ 3-Oxotetradecanoyl-CoA + CoA  (cytosol)
   Genes: NP_763901.1

97. Acetyl-CoA C-acyltransferase (tetradecanoyl-CoA) (r) (ACACT7r), EC 2.3.1.155, 2.3.1.16, 2.3.1.9
   Acetyl-CoA + Tetradecanoyl-CoA (n-C14:0CoA) ⇌ 3-Oxohexadecanoyl-CoA + CoA  (cytosol)
   Genes: NP_763901.1

98. Acetyl-CoA carboxylase (ACCOAC), EC 6.4.1.2
   Acetyl-CoA + ATP + Bicarbonate → ADP + H+ + Malonyl-CoA + Phosphate  (cytosol)
   Genes: (NP_764762.1 and NP_764763.1 and NP_764930.1 and NP_764931.1) or (NP_764762.1 and NP_764844.1 and NP_764930.1 and NP_764931.1) or (NP_764763.1 and NP_764843.1 and NP_764930.1 and NP_764931.1) or (NP_764843.1 and NP_764844.1 and NP_764930.1 and NP_764931.1)

99. B-ketoacyl synthetase (octadecanoate) (KAS13), EC 2.3.1.41
   Acetyl-CoA + 23 H+ + 8 Malonyl-CoA + 16 NADPH → 8 CO2 + 9 CoA + 7 H2O + 16 NADP+ + Octadecanoate (n-C18:0)  (cytosol)
   Genes: (NP_763879.1 and NP_764267.1) or (NP_764232.1 and NP_764233.1) or (NP_763879.1 and NP_765252.1 and NP_863215.1)

100. Acyl-[acyl-carrier-protein] synthetase  (n-C18:0) (AACPS6), EC 6.2.1.20
   Acyl carrier protein + ATP + Octadecanoate (n-C18:0) → AMP + Octadecanoyl-ACP (n-C18:0ACP) + Diphosphate + H+  (cytosol)
   Genes: NP_764462.1

101. Acyl-(acyl carrier protein):phosphate acyltransferase (C18:0) (ACPPAT180)
   2 H+ + Octadecanoyl-ACP (n-C18:0ACP) + Phosphate → Acyl carrier protein + Octadecanoyl-phosphate (n-C18:0)  (cytosol)
   Genes: NP_764459.1 or NP_764462.1

102. Acyl-[acyl-carrier-protein] synthetase (n-C14:0) (AACPS1), EC 6.2.1.20
   Acyl carrier protein + ATP + Tetradecanoate (n-C14:0) + 580 H+ → AMP + Myristoyl-ACP (n-C14:0ACP) + Diphosphate  (cytosol)
   Genes: NP_764462.1

103. Acyl-(acyl carrier protein):phosphate acyltransferase (C14:0) (ACPPAT140)
   Myristoyl-ACP (n-C14:0ACP) + Phosphate → 579 H+ + Acyl carrier protein + Tetradecanoyl-phosphate (n-C14:0)  (cytosol)
   Genes: NP_764459.1 or NP_764462.1

104. Acyl-[acyl-carrier-protein] synthetase  (n-C14:1) (AACPS2), EC 6.2.1.20
   Acyl carrier protein + ATP + Tetradecenoate (n-C14:1) → AMP + Diphosphate + Cis-tetradec-7-enoyl-[acyl-carrier protein] (n-C14:1) + H+  (cytosol)
   Genes: NP_764462.1

105. Acyl-(acyl carrier protein):phosphate acyltransferase (C14:1) (ACPPAT141)
   2 H+ + Phosphate + Cis-tetradec-7-enoyl-[acyl-carrier protein] (n-C14:1) → Acyl carrier protein + Tetradecanoyl-phosphate (n-C14:1)  (cytosol)
   Genes: NP_764459.1 or NP_764462.1

106. Acyl-[acyl-carrier-protein] synthetase  (n-C16:0) (AACPS3), EC 6.2.1.20
   Acyl carrier protein + ATP + Hexadecanoate (n-C16:0) → AMP + Palmitoyl-ACP (n-C16:0ACP) + Diphosphate + H+  (cytosol)
   Genes: NP_764462.1

107. Acyl-(acyl carrier protein):phosphate acyltransferase (C16:0) (ACPPAT160)
   2 H+ + Palmitoyl-ACP (n-C16:0ACP) + Phosphate → Acyl carrier protein + Hexadecanoyl-phosphate (n-C16:0)  (cytosol)
   Genes: NP_764459.1 or NP_764462.1

108. Acyl-[acyl-carrier-protein] synthetase  (n-C16:1) (AACPS4)
   Acyl carrier protein + ATP + Hexadecenoate (n-C16:1) → AMP + Cis-hexadec-9-enoyl-[acyl-carrier protein] (n-C16:1) + Diphosphate + H+  (cytosol)
   Genes: NP_764462.1

109. Acyl-(acyl carrier protein):phosphate acyltransferase (C16:1) (ACPPAT161)
   2 H+ + Cis-hexadec-9-enoyl-[acyl-carrier protein] (n-C16:1) + Phosphate → Acyl carrier protein + Hexadecanoyl-phosphate (n-C16:1)  (cytosol)
   Genes: NP_764459.1 or NP_764462.1

110. Acyl-[acyl-carrier-protein] synthetase  (n-C18:1) (AACPS5)
   Acyl carrier protein + ATP + Octadecenoate (n-C18:1) → AMP + Cis-octadec-11-enoyl-[acyl-carrier protein] (n-C18:1) + Diphosphate + H+  (cytosol)
   Genes: NP_764462.1

111. Acyl-(acyl carrier protein):phosphate acyltransferase (C18:1) (ACPPAT181)
   2 H+ + Cis-octadec-11-enoyl-[acyl-carrier protein] (n-C18:1) + Phosphate → Acyl carrier protein + Octadecanoyl-phosphate (n-C18:1)  (cytosol)
   Genes: NP_764459.1 or NP_764462.1

112. Acyl-[acyl-carrier-protein] synthetase  (n-C12:0) (AACPS7), EC 6.2.1.
   Acyl carrier protein + ATP + Dodecanoate (n-C12:0) → AMP + Dodecanoyl-ACP (n-C12:0ACP) + Diphosphate  (cytosol)
   Genes: NP_764462.1

113. Acyl-(acyl carrier protein):phosphate acyltransferase (C12:0) (ACPPAT120)
   Dodecanoyl-ACP (n-C12:0ACP) + H+ + Phosphate → Acyl carrier protein + Dodecanoly-phosphate (n-C12:0)  (cytosol)
   Genes: NP_764459.1 or NP_764462.1

114. Acyl-[acyl-carrier-protein] synthetase  (n-C10:0) (AACPS8), EC 6.2.1.20
   Acyl carrier protein + ATP + Decanoate (n-C10:0) + 580 H+ → AMP + Decanoyl-ACP (n-C10:0ACP) + Diphosphate  (cytosol)
   Genes: NP_764462.1

115. Acyl-[acyl-carrier-protein] synthetase  (n-C8:0) (AACPS9), EC 6.2.1.
   Acyl carrier protein + ATP + Octanoate (n-C8:0) → AMP + Octanoyl-ACP (n-C8:0ACP) + Diphosphate  (cytosol)
   Genes: NP_764462.1

116. Acetyl-CoA ACP transacylase (ACOATA), EC 2.3.1.-, 2.3.1.179, 2.3.1.180, 2.3.1.38, 2.3.1.41, 2.3.1.85, 2.3.1.86
   Acyl carrier protein + Acetyl-CoA ⇌ Acetyl-ACP + CoA  (cytosol)
   Genes: NP_764232.1 or NP_764462.1

117. Malonyl-CoA-ACP transacylase (MCOATA), EC 2.3.1.-, 2.3.1.0, 2.3.1.39, 2.3.1.85, 2.3.1.86
   Acyl carrier protein + Malonyl-CoA + H+ ⇌ CoA + Malonyl-[acyl-carrier protein]  (cytosol)
   Genes: NP_764460.1 or NP_764462.1

118. 3-hydroxy-myristoyl-ACP synthesis (KAS16)
   Dodecanoyl-ACP (n-C12:0ACP) + Malonyl-[acyl-carrier protein] + NADPH → (R)-3-Hydroxytetradecanoyl-[acyl-carrier protein] + Acyl carrier protein + CO2 + NADP+  (cytosol)
   Genes: (NP_764232.1 and NP_764233.1 and NP_764461.1) or (NP_764232.1 and NP_764233.1 and NP_765587.1) or (NP_764232.1 and NP_764233.1 and NP_765780.1)

119. Glycerol-3-phosphate acyltransferase (C12:0) (G3PAT120), EC 2.3.1.15
   Dodecanoyl-ACP (n-C12:0ACP) + Glycerol 3-phosphate → 1-dodecanoyl-sn-glycerol 3-phosphate + Acyl carrier protein  (cytosol)
   Genes: NP_764459.1 or NP_764462.1

120. Glycerol-3-phosphate acyltransferase (C18:1) (G3PAT181), EC 2.3.1.15
   Glycerol 3-phosphate + Cis-octadec-11-enoyl-[acyl-carrier protein] (n-C18:1) + 2 H+ → 1-octadec-11-enoyl-sn-glycerol 3-phosphate + Acyl carrier protein  (cytosol)
   Genes: NP_764459.1 or NP_764462.1 or NP_764590.1

121. Glycerol-3-phosphate acyltransferase (C16:1) (G3PAT161), EC 2.3.1.15
   Glycerol 3-phosphate + Cis-hexadec-9-enoyl-[acyl-carrier protein] (n-C16:1) + 2 H+ → 1-hexadec-9-enoyl-sn-glycerol 3-phosphate + Acyl carrier protein  (cytosol)
   Genes: NP_764459.1 or NP_764462.1 or NP_764590.1

122. Glycerol-3-phosphate acyltransferase (C16:0) (G3PAT160), EC 2.3.1.15
   Glycerol 3-phosphate + Palmitoyl-ACP (n-C16:0ACP) + H+ → 1-hexadecanoyl-sn-glycerol 3-phosphate + Acyl carrier protein  (cytosol)
   Genes: NP_764459.1 or NP_764462.1 or NP_764590.1

123. Glycerol-3-phosphate acyltransferase (C18:0) (G3PAT180), EC 2.3.1.15
   Glycerol 3-phosphate + Octadecanoyl-ACP (n-C18:0ACP) + H+ → 1-octadecanoyl-sn-glycerol 3-phosphate + Acyl carrier protein  (cytosol)
   Genes: NP_764459.1 or NP_764462.1 or NP_764590.1

124. B-ketoacyl synthetase (n-C18:1) (KAS17)
   Acetyl-CoA + 22 H+ + 8 Malonyl-CoA + 15 NADPH → 8 CO2 + 9 CoA + 7 H2O + 15 NADP+ + Octadecenoate (n-C18:1)  (cytosol)
   Genes: (NP_763879.1 and NP_764267.1) or (NP_764232.1 and NP_764233.1) or (NP_763879.1 and NP_765252.1 and NP_863215.1)

125. B-ketoacyl synthetase (n-C14:0) (KAS2), EC 2.3.1.41
   Acetyl-CoA + 17 H+ + 6 Malonyl-CoA + 12 NADPH → 6 CO2 + 7 CoA + 5 H2O + 12 NADP+ + Tetradecanoate (n-C14:0)  (cytosol)
   Genes: (NP_763879.1 and NP_764267.1) or (NP_764232.1 and NP_764233.1) or (NP_763879.1 and NP_765252.1 and NP_863215.1)

126. B-ketoacyl synthetase (n-C16:1) (KAS7)
   Acetyl-CoA + 19 H+ + 7 Malonyl-CoA + 13 NADPH → 7 CO2 + 8 CoA + 6 H2O + Hexadecenoate (n-C16:1) + 13 NADP+  (cytosol)
   Genes: (NP_763879.1 and NP_764267.1) or (NP_764232.1 and NP_764233.1) or (NP_763879.1 and NP_765252.1 and NP_863215.1)

127. B-ketoacyl synthetase (palmitate, n-C16:0) (KAS8), EC 2.3.1.41, 2.3.1.85
   Acetyl-CoA + 20 H+ + 7 Malonyl-CoA + 14 NADPH → 7 CO2 + 8 CoA + 6 H2O + Hexadecanoate (n-C16:0) + 14 NADP+  (cytosol)
   Genes: (NP_763879.1 and NP_764267.1) or (NP_764232.1 and NP_764233.1) or (NP_763879.1 and NP_765252.1 and NP_863215.1)

128. Homoserine O trans acetylase (HSERTA), EC 2.3.1.31
   Acetyl-CoA + L-Homoserine ⇌ CoA + O Acetyl L homoserine  (cytosol)
   Genes: NP_763566.1